adenosylcobalamin biosynthesis II (aerobic)

Source: MetaCyc pathway diagram

Identifier: P381-PWY

Processes:
1. 4 porphobilinogen + H2O => 4 ammonium + preuroporphyrinogen
   catalysed by: HMBS; HemC (needs or is activated by dipyrromethane) (inhibited by PLP, sodium tetrahydridoborate); HemC (inhibited by I2, N-ethylmaleimide, p-chloromercuribenzoate, Hg2+); porphobilinogen deaminase [chloroplast] (needs or is activated by dipyrromethane [chloroplast]) (inhibited by Co2+ [chloroplast], 2-bromoporphobilinogen [chloroplast], Na+ [chloroplast], Cd2+ [chloroplast], Ag+ [chloroplast], hydroxylamine [chloroplast], Hg2+ [chloroplast], ammonia [chloroplast], K+ [chloroplast], Zn2+ [chloroplast])
2. preuroporphyrinogen => H2O + uroporphyrinogen-III
   catalysed by: HemD; UROS; uroporphyrinogen III cosynthetase (inhibited by sodium sulfate, Mg2+, potassium chloride, sodium chloride, ammonium chloride); uroporphyrinogen III synthase; uroporphyrinogen III synthase [chloroplast]
3. uroporphyrinogen-III + SAM => SAH + H+ + precorrin-1
   catalysed by: CysG; YKR069W; CobA (inhibited by uroporphyrinogen-III); CorA
4. SAM + precorrin-1 => precorrin-2 + SAH
   catalysed by: YKR069W; CysG; CobA (inhibited by SAH); CorA
5. precorrin-2 + SAM => SAH + H+ + precorrin-3A
   catalysed by: CobI
6. NADH + precorrin-3A + O2 + H+ => NAD+ + H2O + precorrin-3B
   catalysed by: CobG; CobZ
7. precorrin-3B + SAM => 2 H+ + SAH + precorrin-4
   catalysed by: CobJ
8. precorrin-4 + SAM => precorrin-5 + H+ + SAH
   catalysed by: CobM
9. precorrin-5 + H2O + SAM => acetate + precorrin-6A + SAH + 2 H+
   catalysed by: CobF
10. H+ + NADPH + precorrin-6A <=> NADP+ + precorrin-6B
   catalysed by: CobK
11. H+ + precorrin-6B + SAM => SAH + precorrin-7 + CO2
   catalysed by: CobL
12. precorrin-7 + SAM => 2 H+ + SAH + precorrin-8x
   catalysed by: CobL
13. precorrin-8x + H+ <=> hydrogenobyrinate
   catalysed by: CobH (inhibited by hydrogenobyrinate)
14. 2 5-aminolevulinate => H+ + 2 H2O + porphobilinogen
   catalysed by: HemB (needs or is activated by K+, ammonium, Rb+, Li+) (inhibited by p-chloromercuribenzoate, hydrogen cyanide, heme b, pyridoxamine, pyridoxal, PLP, Mn2+, Mg2+, protoporphyrin IX); HemB (needs or is activated by Zn2+) (inhibited by Mg2+, o-phenanthroline); HemB; ALADH
15. hydrogenobyrinate + 2 gln + 2 H2O + 2 ATP => hydrogenobyrinate a,c-diamide + 2 H+ + 2 phosphate + 2 glu + 2 ADP
   catalysed by: CobB
16. 2 cob(II)yrinate a,c-diamide-[corrinoid adenosyltranferase] + a [reduced flavoprotein] => an [oxidized flavoprotein] + 2 cob(I)yrinate a,c-diamide-[corrinoid adenosyltranferase] + 2 H+
   catalysed by: FldA; cob(II)yrinate a,c-diamide reductase; CobR
17. riboflavin + ATP => FMN + ADP + H+
   catalysed by: RibC; riboflavin kinase [mitochondrial inner membrane]; RibF; bifunctional riboflavin kinase / FMN adenylyltransferase; riboflavin kinase
18. FMN + 2 H+ + NAD(P)H => NAD(P)+ + FMNH2
   catalysed by: NdmD; Fre (inhibited by AMP, FAD, NADP+, lumichrome); Fre
19. O2 + FMNH2 => D-erythrose 4-phosphate + dialurate + 5,6-dimethylbenzimidazole
   catalysed by: BluB
20. 5,6-dimethylbenzimidazole + NaMN => H+ + α-ribazole 5'-phosphate + nicotinate
   catalysed by: nicotinate D-ribonucleotide:phenol phospho-D-ribosyltransferase (ArsB, ArsA); CobU; CobT
21. ATP + thr => H+ + ADP + L-threonine 3-O-phosphate
   catalysed by: PduX
22. H+ + L-threonine 3-O-phosphate => (R)-1-amino-2-propanol O-2-phosphate + CO2
   catalysed by: CobC; CobD
23. 4 gln + 4 ATP + 4 H2O + adenosyl-cobyrinate a,c-diamide => 4 phosphate + 4 ADP + adenosylcobyrate + 4 H+ + 4 glu
   catalysed by: CbiP; CobQ
24. adenosylcobyrate + ATP + (R)-1-amino-2-propanol O-2-phosphate => phosphate + adenosyl-cobinamide phosphate + ADP + H+
   catalysed by: CobD (needs or is activated by Mg2+); CbiB; CbiB [plasma membrane]
25. GTP + adenosyl-cobinamide phosphate + H+ => diphosphate + adenosylcobinamide-GDP
   catalysed by: CobU; CobP; CobY
26. adenosylcobinamide-GDP + α-ribazole 5'-phosphate => GMP + H+ + adenosylcobalamin 5'-phosphate
   catalysed by: CobS [plasma membrane]; CobV
27. adenosylcobalamin 5'-phosphate + H2O => phosphate + adenosylcobalamin
   catalysed by: CbiS; CobC; CobZ
28. hydrogenobyrinate a,c-diamide + H2O + ATP + Co2+ => cob(II)yrinate a,c-diamide + 3 H+ + ADP + phosphate
   catalysed by: cobaltochelatase (CobS, CobT, CobN) (needs or is activated by Mg2+) (inhibited by diphosphate, AMP, adenosine 5'[β,γ-methylene]triphosphate, N-ethylmaleimide, Fe2+, Cu2+, adenylyl-imidodiphosphate, ADP, Zn2+, Ni2+)
29. a [corrinoid adenosyltransferase] + cob(II)yrinate a,c-diamide => cob(II)yrinate a,c-diamide-[corrinoid adenosyltranferase]
30. glu + ATP + a tRNAglu => AMP + diphosphate + an L-glutamyl-[tRNAGlu]
   catalysed by: GltX; GltX (needs or is activated by Mg2+, Zn2+) (inhibited by 5'-O-[N-(L-glutamyl)-sulfamoyl] adenosine, glutamyl-β-ketophosphonate-adenosine)
31. H+ + NADPH + an L-glutamyl-[tRNAGlu] => NADP+ + (S)-4-amino-5-oxopentanoate + a tRNAglu
   catalysed by: HEMA2; GluTR; HemA
32. (S)-4-amino-5-oxopentanoate => 5-aminolevulinate
   catalysed by: HemL; HemL (needs or is activated by PLP) (inhibited by carboxymethoxylamine, gabaculine); GSA-AM
33. 2 ATP + 2 cob(I)yrinate a,c-diamide-[corrinoid adenosyltranferase] => 2 triphosphate + 2 adenosyl-cobyrinate a,c-diamide + 2 a [corrinoid adenosyltransferase]
